Relations of Homo sapiens GOLGA3 in Comparative Toxicogenomics Database, through Pathway Commons
Pathway Commons computed the links between genes from records about chemicals. Many just mean that two genes share a chemical or a treatment in the cited papers.

GOLGA3 has its state changed by AQP7 [PMID 11972053, 32406909]; AQP9 [PMID 11972053, 19341753, 32406909]; AS3MT [PMID 28537708, 32406909]; CTSL [PMID 23968587, 32406909]; GSTO1 [PMID 16930657, 32406909]; OGA; PNP [PMID 12928150, 19248796, 32406909]; SLCO1B1 [PMID 16479312, 32406909].
GOLGA3 is affected by 2-palmitoylglycerol [PMID 37199045]; Arsenic [PMID 25304211]; FR900359 [PMID 37730182]; Selenium [PMID 19244175]; Vitamin E [PMID 19244175]; Zinc deficiency [PMID 18593933]; all-trans-retinoic acid [PMID 23724009]; arsenite(3-) [PMID 32406909]; benzo[a]pyrene [PMID 27901495]; benzo[e]pyrene [PMID 30157460]; bisphenol A [PMID 31601247]; bisphenol F [PMID 31601247]; caffeine [PMID 35688186]; cisplatin [PMID 27594783]; clozapine [PMID 34122009]; coumarin [PMID 35688186]; cyclosporin A [PMID 20106945, 25562108]; dicrotophos [PMID 28302478]; enzyme inhibitor [PMID 23301498]; fulvestrant [PMID 31601247]; gallic acid [PMID 34408198]; gold molecular entity [PMID 34973136]; ivermectin [PMID 32959892]; ketoconazole [PMID 36621641]; menadione [PMID 20044591].
GOLGA3 is affected by methapyrilene [PMID 30157460]; methylparaben [PMID 31745603]; paracetamol [PMID 21420995]; perfluorooctanoic acid [PMID 23146750]; quercetin [PMID 14750173]; thapsigargin [PMID 22378314]; tunicamycin [PMID 22378314]; valproic acid [PMID 17292431, 25979313].
GOLGA3 is in a complex with G3BP1.